Protoporphyrin-IX biosynthesis in Methanococcus maripaludis (strain C5 / ATCC BAA-1333)

Class: Porphyrin-containing compound metabolism

Sub-pathway: 5-aminolevulinate from L-glutamyl-tRNA(Glu)
Step 1 of 2: Glutamyl-tRNA reductase, gene hemA (MmarC5_1588), UniProt A4G0A1, EC 1.2.1.70
  (S)-4-amino-5-oxopentanoate + tRNA(Glu) + NADP(+) = L-glutamyl-tRNA(Glu) + NADPH + H(+) [RHEA:12344]
  Evidence for the pathway: by sequence model
Step 2 of 2: Glutamate-1-semialdehyde 2,1-aminomutase, gene hemL (MmarC5_1468), UniProt A4FZY1, EC 5.4.3.8
  (S)-4-amino-5-oxopentanoate = 5-aminolevulinate [RHEA:14265]
  Cofactors: pyridoxal 5'-phosphate
  Location: Cytoplasm
  Evidence for the pathway: by sequence model
